Operon: ybaN
Organism: Escherichia coli K-12 MG1655
Source: RegulonDB 14.5
Location: 490882-491259, forward strand
Promoter sequences: the transcription start is the capital letter

Genes in order:
1. ybaN (b0468): DUF454 domain-containing inner membrane protein YbaN

Transcription units:
- ybaN; repressed by GlaR. Weak evidence.
